Relations of Homo sapiens EXTL1 in Recon X, through Pathway Commons
These relations were computed from reaction records, so a cited paper may support only one of the underlying steps.

EXTL1 catalyses a step that follows the step catalysed by EXT1 [PMID 7550340, 8782816, 9037597, 9473480, 9479495, 9620772 and 5 more]; EXT2 [PMID 7550340, 8782816, 9037597, 9473480, 9479495, 9620772 and 5 more]; SLC35D2 [PMID 7550340, 8782816, 9037597, 9473480, 9479495, 9620772 and 7 more].
EXTL1 catalyses a step that precedes the step catalysed by ENTPD4 [PMID 7550340, 8782816, 9037597, 9473480, 9479495, 9556635 and 8 more]; EXT1 [PMID 7550340, 8782816, 9037597, 9473480, 9479495, 9620772 and 5 more]; EXT2 [PMID 7550340, 8782816, 9037597, 9473480, 9479495, 9620772 and 5 more]; GLCE [PMID 7550340, 7601448, 8782816, 9037597, 9230113, 9473480 and 11 more]; NDST1 [PMID 7550340, 7601448, 8782816, 9037597, 9230113, 9473480 and 11 more]; NDST2 [PMID 7550340, 7601448, 8782816, 9037597, 9230113, 9473480 and 11 more]; NDST3 [PMID 7550340, 7601448, 8782816, 9037597, 9230113, 9473480 and 11 more]; NDST4 [PMID 7550340, 7601448, 8782816, 9037597, 9230113, 9473480 and 11 more].
EXTL1 controls consumption of UDP-N-acetyl-alpha-D-glucosamine(2-) [PMID 7550340, 8782816, 9037597, 9473480, 9479495, 9620772 and 5 more].
EXTL1 controls production of UDP(3-) [PMID 7550340, 8782816, 9037597, 9473480, 9479495, 9620772 and 5 more].